alpha-D-Gal-(1->3)-(alpha-L-Fuc-(1->2))-beta-D-Gal-(1->3)-alpha-D-GalNAc-(1->3)-alpha-D-GalNAc-diphospho-ditrans,octacis-undecaprenol (cpd35930) in ModelSEED biochemistry

formula C89H146N2O31P2, charge -2, mass 1802.075; SMILES CC(=O)N[C@H]1[C@@H](OP(=O)([O-])OP(=O)([O-])OC/C=C(/C)CC/C=C(/C)CC/C=C(/C)CC/C=C(/C)CC/C=C(/C)CC/C=C(/C)CC/C=C(/C)CC/C=C(/C)CC/C=C(\C)CC/C=C(\C)CCC=C(C)C)O[C@H](CO)[C@H](O)[C@@H]1O[C@H]1O[C@H](CO)[C@H](O)[C@H](O[C@@H]2O[C@H](CO)[C@H](O)[C@H](O[C@H]3O[C@H](CO)[C@H](O)[C@H](O)[C@H]3O)[C@H]2O[C@@H]2O[C@@H](C)[C@@H](O)[C@@H](O)[C@@H]2O)[C@H]1NC(C)=O; InChIKey UQYSJTDLRLYPNU-OOXGFABVSA-L

Synonyms: alpha-D-Gal-(1->3)-(alpha-L-Fuc-(1->2))-beta-D-Gal-(1->3)-alpha-D-GalNAc-(1->3)-alpha-D-GalNAc-PP-Und; alpha-D-Gal-(1->3)-[alpha-L-Fuc-(1->2)]-beta-D-Gal-(1->3)-alpha-D-GalNAc-(1->3)-alpha-D-GalNAc-di-trans,octa-cis-undecaprenyl diphosphate; alpha-D-galactosyl-(1->3)-[alpha-L-fucosyl-(1->2)]-beta-D-galactosyl-(1->3)-N-acetyl-alpha-D-galactosaminyl-(1->3)-N-acetyl-alpha-D-galactosaminyldiphospho-ditrans,octacis-undecaprenol; alpha-L-fucopyranosyl-(1->2)-[alpha-D-galactopyranosyl-(1->3)]-beta-D-galactopyranosyl-(1->3)-2-acetamido-2-deoxy-alpha-D-galactopyranosyl-(1->3)-2-acetamido-2-deoxy-1-O-{[({[(2Z,6Z,10Z,14Z,18Z,22Z,26Z,30Z,34E,38E)-3,7,11,15,19,23,27,31,35,39,43-undecamethyltetratetraconta-2,6,10,14,18,22,26,30,34,38,42-undecaen-1-yl]oxy}phosphinato)oxy]phosphinato}-alpha-D-galactopyranose

MetaCyc CPD-15434; ChEBI 73993

Formed in:
- UDP-D-galactopyranose + alpha-L-Fuc-(1->2)-beta-D-Gal-(1->3)-alpha-D-GalNAc-(1->3)-alpha-D-GalNAc-diphospho-ditrans,octacis-undecaprenol <=> UDP + H+ + alpha-D-Gal-(1->3)-(alpha-L-Fuc-(1->2))-beta-D-Gal-(1->3)-alpha-D-GalNAc-(1->3)-alpha-D-GalNAc-diphospho-ditrans,octacis-undecaprenol (rxn47081, EC 2.4.1.309)
- H+ [outside] + alpha-D-Gal-(1->3)-(alpha-L-Fuc-(1->2))-beta-D-Gal-(1->3)-alpha-D-GalNAc-(1->3)-alpha-D-GalNAc-diphospho-ditrans,octacis-undecaprenol [inside] <=> H+ [inside] + alpha-D-Gal-(1->3)-(alpha-L-Fuc-(1->2))-beta-D-Gal-(1->3)-alpha-D-GalNAc-(1->3)-alpha-D-GalNAc-diphospho-ditrans,octacis-undecaprenol [outside] (rxn59357)
Consumed in:
- 2 alpha-D-Gal-(1->3)-(alpha-L-Fuc-(1->2))-beta-D-Gal-(1->3)-alpha-D-GalNAc-(1->3)-alpha-D-GalNAc-diphospho-ditrans,octacis-undecaprenol <=> H+ + Bactoprenyl diphosphate + Escherichia coli serotype O:86 O antigen (rxn60038)